Text mining of the figure suggests these Homo sapiens genes: IL1B, IL1A, IL18, NLRP3, TXN, TXNIP

Caption: Schematic illustration of the proposed mechanisms underlying the effects of curcumin on PQ-induced oxidative stress and inflammatory response. PQ induces excessive production of ROS, which in turn promotes the expression of TXNIP. TXINIP not only interacts with Trx and blocks its antioxidative ability, but also activates the NLRP3-mediated inflammatory pathway. Curcumin is proposed to inhibit the promoting effects of ROS. IL, interleukin; NLRP3, NLR pyrin domain containing 3; PQ, paraquat; ROS, reactive oxygen species; Trx, thioredoxin; TXNIP, Trx interacting protein.
Paper: Curcumin relieves paraquat-induced lung injury through inhibiting the thioredoxin interacting protein/NLR pyrin domain containing 3-mediated inflammatory pathway. Yi Ren, et al. Mol Med Rep. 2019 Dec;20(6):5032-5040. PMC6854544, F6
Pathway figure: Schematic illustration of the proposed mechanisms underlying the effects of curcumin on PQ-induced oxidative stress and inflammatory response
